Organism: Pseudomonas aeruginosa PAO1
Location: Cytoplasmic
General function: RNA metabolic process, regulation of DNA-templated transcription, termination, DNA repair
Specific function: nucleotide binding, sequence-specific DNA binding transcription factor activity, RNA binding, DNA binding

Protein: N utilization substance protein A L factor (nusA, PA4745)